ZBED6 (Homo sapiens): relations recorded in Comparative Toxicogenomics Database
This database curates links between chemicals and genes. Its gene-to-gene pairs are inferred by rule, often only because both genes are linked to the same chemical, so the cited papers may not show a direct effect.

ZBED6 has its expression controlled by NOG [PMID 27188386].
ZBED6 is affected by Delta(9)-tetrahydrocannabinol [PMID 32272438]; FR900359 [PMID 37730182]; N-methyl-4-phenylpyridinium [PMID 24810058]; acrolein [PMID 32699268]; alpha-pinene [PMID 32699268]; aristolochic acid A [PMID 33212167]; caffeine [PMID 35688186]; cyclosporin A [PMID 25562108]; dorsomorphin [PMID 27188386]; geldanamycin [PMID 26705709]; ozone [PMID 32699268, 35430440]; rotenone [PMID 29955902]; trichostatin A [PMID 26272509, 27188386]; urethane [PMID 28818685]; valproic acid [PMID 23179753, 27188386]; volatile organic compound [PMID 32699268].